MDH2: pathway-derived functional interactions
Reactome functional interaction network. Organism: Homo sapiens.

MDH2 is functionally linked, without direction, to [same complex, shared input] CLPP, CLPX, LONP1.